# SMC5-SMC6 SUMO ligase complex, NSE4EA variant
Organism: Homo sapiens
Complex Portal accession: CPX-6086
Also called: Resolvin complex

SUMO ligase complex with a role in homologous recombination (HR) and replication. Required for chromosome segregation at repetitive sequences. Localizes to repetitive elements such as the rDNA and telomeres where is is thought to promote and resolve HR-dependent intermediates, using ATP hydrolysis to symmetrically reel DNA into loops . The complex may promote sister chromatid homologous recombination by recruiting the SMC1-SMC3 cohesin complex (CPX-5989 and CPX-5991) to double-strand breaks. Mutations within its subunits might result in chromosome breakage syndrome.

Properties: NSMCE1 and NSMCE3 bind to NSMCE4A to form a heterotrimer, which in turn interacts with the ATPase head domain generated by the N- and C-termini of SMC5 and SMC6. NSE3 is a MAGE (melanoma-associated antigen gene) domain containing protein that is important for loading the complex onto chromatin.

Gene Ontology: chromatin looping (GO:0140588); protein sumoylation (GO:0016925); double-strand break repair via homologous recombination (GO:0000724); chromosome, telomeric region (GO:0000781); regulation of telomere maintenance (GO:0032204); SUMO transferase activity (GO:0019789); Smc5-Smc6 complex (GO:0030915)

Components:
1. SLF2 (SMC5-SMC6 complex localization factor protein 2, UniProt Q8IX21)
2. SMC5 (Structural maintenance of chromosomes protein 5, UniProt Q8IY18)
3. NSMCE1 (Non-structural maintenance of chromosomes element 1 homolog, UniProt Q8WV22)
4. NSMCE2 (E3 SUMO-protein ligase NSE2, UniProt Q96MF7)
5. NSMCE3 (Non-structural maintenance of chromosomes element 3 homolog, UniProt Q96MG7)
6. SMC6 (Structural maintenance of chromosomes protein 6, UniProt Q96SB8)
7. SLF1 (SMC5-SMC6 complex localization factor protein 1, UniProt Q9BQI6)
8. NSMCE4A (Non-structural maintenance of chromosomes element 4 homolog A, UniProt Q9NXX6)

Disease: lung disease, immunodeficiency, and chromosome breakage syndrome [MONDO:0014984]: chromosome breakage syndrome associated with severe lung disease in early childhood.
EC: 2.3.2.27
PDB structures: 7T5P
EMDB maps: EMD-25706
Evidence: biological system reconstruction evidence based on inference from background scientific knowledge used in manual assertion (ECO:0005547)
References: PMID 27427983, PMID 32389690